Organism: Chelativorans sp. (strain BNC1)

Member: 1,4-alpha-glucan branching enzyme GlgB, gene glgB (Meso_2677), UniProt Q11EX1, EC 2.4.1.18
  Transfers a segment of a (1->4)-alpha-D-glucan chain to a primary hydroxy group in a similar glucan chain.
  Evidence for the pathway: by sequence model

Pathway: glycogen biosynthesis (glycan biosynthesis) in Chelativorans sp. (strain BNC1).
